FHIT (Homo sapiens): relations recorded in Comparative Toxicogenomics Database

FHIT is affected by (-)-cotinine [PMID 34009014]; 2,3,7,8-tetrachlorodibenzodioxine [PMID 19684285, 26290441, 26582802]; 3-chloropropane-1,2-diol [PMID 35690182]; 3-methylcholanthrene [PMID 22100608]; 4,4'-sulfonyldiphenol [PMID 31601247]; 5-aza-2'-deoxycytidine [PMID 17019711, 23618899]; Aflatoxin B2 alpha [PMID 30157460]; Arsenic [PMID 25304211]; Lasiocarpine [PMID 32234424, 35690182]; MeIQx [PMID 22100608]; N-Nitrosopyrrolidine [PMID 32234424, 35690182]; O-methyleugenol [PMID 15618236, 32234424, 35690182]; PhIP [PMID 22100608]; U0126 [PMID 23618899]; aflatoxin B1 [PMID 19770486, 20106945, 21632981, 21641981, 22100608, 22545673 and 4 more]; all-trans-retinoic acid [PMID 23724009]; aristolochic acid A [PMID 33212167]; benzo[a]pyrene [PMID 19770486, 20106945, 21632981, 21715664, 21871943, 22100608 and 5 more]; benzo[a]pyrene diol epoxide I [PMID 26238291]; benzo[e]pyrene [PMID 30157460]; butanal [PMID 26079696]; cisplatin [PMID 22023808, 25270620, 27392435]; clothianidin [PMID 35690182]; cycloheximide [PMID 19684285]; ethyl methanesulfonate [PMID 23649840].
FHIT is affected by gold molecular entity [PMID 34973136]; hydralazine [PMID 15862127]; methapyrilene [PMID 30157460, 35690182]; methyl methanesulfonate [PMID 22100608]; ponasterone A [PMID 17019711]; quercetin [PMID 21632981]; silicon dioxide [PMID 25351596]; sodium arsenite [PMID 23618899]; sunitinib [PMID 31533062]; testosterone enanthate [PMID 17440010]; trichostatin A [PMID 17019711]; tris(2-butoxyethyl) phosphate [PMID 29024780]; tunicamycin [PMID 29453283]; valproic acid [PMID 25979313, 28001369].